1-tuberculosinyladenosine biosynthesis (MetaCyc pathway; reactions matched in BKMS-react)

1. geranylgeranyl diphosphate = tuberculosinyl diphosphate
   enzyme: halimadienyl-diphosphate synthase (EC 5.5.1.16)
   note: natural substrates
   ids: MetaCyc RXN-9457; BRENDA BR48917
2. Tuberculosinyl diphosphate + Adenosine <=> 1-Tuberculosinyladenosine + Diphosphate
   enzyme: adenosine tuberculosinyltransferase (EC 2.5.1.153)
   note: natural substrates
   ids: MetaCyc RXN-21420; BRENDA BR49835
Gene names in square brackets are Swiss-Prot proteins with that EC number.